MNXR183869: reaction in the MetaNetX namespace

Reaction: (S)-cis-N-methylstylopine + Reduced flavin + O2 = protopine + Flavin + H2O
Not balanced or not checked.
Compounds:
- (S)-cis-N-methylstylopine (MNXM31809; chebi:444), C20H20NO4, charge 1, SMILES C[N@@+]12CCC3=C(C=C4OCOC4=C3)[C@@H]1CC1=C(C2)C2=C(C=C1)OCO2
- Reduced flavin (MNXM728242; seedM:cpd21035), C12H11N4O2*, charge 0, SMILES [*]N1C2=CC(C)=C(C)C=C2NC2C(=O)NC(=O)N=C21
- O2 (MNXM735438; chebi:15379), O2, charge 0, SMILES O=O
- protopine (MNXM3345; chebi:16415), C20H19NO5, charge 0, SMILES CN1CCC2=C(C=C3OCOC3=C2)C(=O)CC2=C(C1)C1=C(C=C2)OCO1
- Flavin (MNXM729101; seedM:cpd11630), C12H9N4O2*, charge 0, SMILES [*]N1C2=CC(C)=C(C)C=C2N=C2C(=O)NC(=O)N=C21
- H2O (WATER; mnx:WATER), H2O, charge 0, SMILES [H]O[H]

The same reaction in each source database:
- ModelSEED rxn41123: O2 + (S)-cis-N-methylstylopine + Reduced flavin = H2O + 2 H+ + Protopine + Flavin
